Caption: Proposed mechanism of LPS-induced inhibition of moderate acute intermittent hypoxia-induced phrenic long-term facilitation (pLTF). Moderate acute intermittent hypoxia (mAIH) induces serotonin (5-HT) release from serotonergic projections near spinal phrenic motor neurons. Serotonin activates phrenic 5-HT type 2 receptors, initiating a signaling cascade that phosphorylates ERK 1/2 MAPK and induces downstream BDNF protein synthesis. Newly synthesized BDNF signals through its high affinity receptor, TrKB, leading to increased excitatory respiratory drive onto phrenic motor neurons. Physiologically, enhanced excitatory drive is manifested as a long-lasting enhancement of phrenic motor output (i.e., pLTF). In our proposed model, systemic LPS leads to activation of inflammatory mechanisms within the central nervous system, phosphorylating (activating) p38 MAPK within phrenic motor neurons. Phospho-p38 MAPK activates okadaic acid-sensitive serine/threonine protein phosphatases (PP1/2A) that may act on 5-HT2 signaling at multiple sites. We propose that PP1/2A negatively regulates 5-HT2 signaling at the MEK and/or ERK 1/2 activation loop. Inhibition of PP1/2A activity with okadaic acid in LPS-treated rats permits 5-HT2-mediated MEK-ERK1/2 signaling, restoring mAIH-induced pLTF. Broken lines: undefined inhibitory feedback site at or below MEK level. Broken arrows: hypothesized pathway with unknown precise mechanism in the proposed model. Phosphorylation of the target molecule is marked by the letter P
Paper: Systemic inflammation suppresses spinal respiratory motor plasticity via mechanisms that require serine/threonine protein phosphatase activity. Arash Tadjalli, et al. J Neuroinflammation. 2021;18:28. PMC7816383, F6
Pathway figure: LPS-induced inhibition of moderate acute intermittent hypoxia-induced phrenic long-term facilitation (pLTF)
